# IolR - Rhodobacterales

Organism: Rhodobacterales
Source: RegPrecise 3
Regulator type: Transcription factor
Regulation mode: repressor
Genomes: Silicibacter TM1040 (12 genes); Jannaschia sp. CCS1 (14 genes); Loktanella vestfoldensis SKA53 (13 genes)
Most common sites: TTTTGCAACCGGTTGCAAAA, TTTTGCAACCGGTTGCAAAC, GTTTGCAACCGGTTGCAAAA, CTTTGCAACCGGTTGCAAAA, TTCTGCAACCTCTTTCAACG, TTTTGCAACCGGTTGCAAAG

Regulated gene orthologs, most conserved first:
- iolE (myo-inositol catabolism protein): 3 of 3 genomes (TM1040_3346, Jann_1422, SKA53_08811)
- iolD (3D-(3,5/4)-trihydroxycyclohexane-1,2-dione hydrolase): 3 of 3 genomes (TM1040_3348, Jann_1420, SKA53_08801)
- iolC (5-keto-2-deoxygluconokinase (EC 2.7.1.92)): 3 of 3 genomes (TM1040_3349, Jann_1419, SKA53_08796)
- iolB (5-deoxy-glucuronate isomerase (EC 5.3.1.-)): 3 of 3 genomes (TM1040_3350, Jann_1429, SKA53_08791)
- iolJ (5-keto-2-deoxy-D-gluconate-6 phosphate aldolase (EC 4.1.2.29)): 3 of 3 genomes (TM1040_3351, Jann_1417, SKA53_08786)
- iolG (Myo-inositol 2-dehydrogenase EC=1.1.1.18): 3 of 3 genomes (TM1040_3352, Jann_1416, SKA53_08781)
- iolR (Transcriptional regulator of inositol utilization, LacI famil): 3 of 3 genomes (TM1040_3344, Jann_1424, SKA53_08821)
- iolK (Sugar ABC transporter, substrate-binding protein): 3 of 3 genomes (TM1040_3343, Jann_1425, SKA53_08826)
- iolL (Sugar ABC transporter, inner membrane protein): 3 of 3 genomes (TM1040_3342, Jann_1426, SKA53_08831)
- iolM (Sugar ABC transporter, ATP-binding protein): 3 of 3 genomes (TM1040_3341, Jann_1427, SKA53_08836)

Biological process: Inositol utilization
Regulator family: LacI
